MNXR158246: HMR 0016

Reaction: 0.2478 hexadecanoate + 0.0023 (11Z,14Z)-eicosadienoate + 0.0001 nonadecanoate + 0.0001 henicosanoic acid + 0.0051 (5Z,8Z,11Z,14Z)-eicosatetraenoate + 0.0395 (9Z)-hexadecenoate + 0.0046 (11Z)-eicosenoate + 0.1573 (9Z,12Z)-octadecadienoate + 0.0001 linoelaidic acid + 0.0008 (7Z,10Z,13Z,16Z)-docosatetraenoate + 0.0073 (9Z,12Z,15Z)-octadecatrienoate + 0.0001 (15Z)-tetracosenoate + 0.0003 (11Z,14Z,17Z)-eicosatrienoate + 0.0001 (4Z,7Z,10Z,13Z,16Z)-docosapentaenoate + 0.0002 (13Z)-docosenoate + 0.0001 heptadecanoate + 0.0039 pentadecanoate + 0.0001 Tetracosahexaenoic acid, n-3 + 0.0001 (9Z,12Z,15Z,18Z,21Z)-tetracosapentaenoate + 0.0001 (6Z,9Z,12Z,15Z,18Z)-tetracosapentaenoate + 0.0001 tetracosatetraenoic acid n-6 + 0.383 (9Z)-octadecenoate + 0.0001 (9E)-octadecenoate + 0.0023 (9E)-tetradecenoic acid + 0.0001 (13Z,16Z)-docosadienoic acid + 0.0001 cis-tetradec-5-enoic acid + 0.0021 (8Z,11Z,14Z)-eicosatrienoate + 0.0001 cetoleic acid + 0.0001 5Z,8Z,11Z-Eicosatrienoic Acid + 0.0001 (10Z,13Z,16Z)-docosatrienoate + 0.0045 7-Palmitoleic acid + 0.0037 (9Z)-heptadecenoic acid + 0.0004 cis-tetradec-7-enoic acid + 0.0001 hexacosanoate + 0.0001 tridecanoic acid + 0.0613 octadecanoate + 0.0001 7Z-octadecenoic acid + 0.0002 (Z)-icos-13-enoic acid + 0.0009 eicosanoate + 0.035 tetradecanoate + 0.0001 tetracosanoate + 0.0005 (6Z,9Z,12Z)-octadecatrienoate + 0.0061 dodecanoate + 0.0002 8,11-Eicosadienoic acid + 0.001 gadoleic acid + 0.0001 (6Z,9Z,12Z,15Z)-octadecatetraenoate + 0.0002 docosanoate + 0.0012 (4Z,7Z,10Z,13Z,16Z,19Z)-docosahexaenoate + 0.0009 (7Z,10Z,13Z,16Z,19Z)-docosapentaenoate + 0.0001 (10Z)-heptadecenoic acid + 0.0009 (5Z,8Z,11Z,14Z,17Z)-eicosapentaenoate + 0.0001 13,16,19-Docosatrienoic acid + 0.003 (13Z)-octadecenoic acid + 0.0204 vaccenic acid + 0.0001 (17Z)-hexacosenoate + 0.0001 lynenic acid + 0.0001 Bergstromic acid + 0.0004 all-cis-8,11,14,17-icosatetraenoic acid + 0.0001 tricosanoate = Nefa-Blood-Pool-Out
Not balanced or not checked.

The same reaction in each source database:
- BiGG HMR_0016 (HMR 0016): Nefa-Blood-Pool-Out = 0.0061 Dodecanoate (n-C12:0) + 0.2478 Hexadecanoate (n-C16:0) + 0.0395 Hexadecenoate (n-C16:1) + 0.0613 Octadecanoate (n-C18:0) + 0.383 Octadecenoate (n-C18:1) + 0.035 Tetradecanoate (n-C14:0) + 0.0023 Tetradecenoate (n-C14:1) + 0.0001 Hexacosanoate  n C260  C26H51O2 + 0.0008 Adrenic acid + 0.0009 Arachidic acid + 0.0051 Arachidonic acid + 0.0009 Clupanodonic acid + 0.0012 Cervonic acid, C22:6 n-3 + 0.0001 Docosa-4,7,10,13,16-pentaenoic acid (n-6) + 0.0021 Dihomo-gamma-linolenic acid (n-6) + 0.0004 Eicosatetranoic acid + 0.0001 Elaidic acid + 0.0001 Heptadecanoate  C170  C17H33O2 + 0.0001 Lignoceric acid + 0.0001 Linoelaidic acid (all trans C18:2) + 0.1573 Linoleic acid (all cis C18:2) n-6 + 0.0073 Alpha-Linolenic acid, C18:3, n-3 + 0.0005 Gamma-linolenic acid + 0.0001 Nervonic acid + 0.0039 Pentadecanoate  C150  C15H29O2 + 0.0001 Stearidonic acid C18:4, n-3 + 0.0001 Tetracosahexaenoic acid, n-3 + 0.0001 Tetracosapentaenoic acid, n-3 + 0.0001 Tetracosapentaenoic acid, n-6 + 0.0001 Tetracosatetraenoic acid n-6 + 0.0009 Timnodonic acid C20:5, n-3 + 0.0204 Vaccenic acid + 0.0002 Behenate, Docosanoate + 0.0002 13Z)-13-docosenoic acid + 0.0046 11-cis-eicosenoate + 0.0001 10Z-Heptadecenoic Acid + 0.0023 11Z,14Z-Eicosadienoic Acid + 0.0003 11Z,14Z,17Z-Eicosatrienoic Acid + 0.0002 13Z-Eicosenoic Acid + 0.003 13Z-Octadecenoic Acid + 0.0001 13Z,16Z-Docosadienoic Acid + 0.0001 7Z-Octadecenoic Acid + 0.0004 7Z-Tetradecenoic Acid + 0.0001 10Z,13Z,16Z,19Z-Docosatetraenoic Acid + 0.0001 10Z,13Z,16Z-Docosatriynoic Acid + 0.0001 12Z,15Z,18Z,21Z-Tetracosatetraenoic Acid + 0.0001 13Z,16Z,19Z-Docosatrienoic Acid + 0.0045 7Z-Hexadecenoic Acid + 0.0002 8Z,11Z-Eicosadienoic Acid + 0.001 9Z-Eicosenoic Acid + 0.0037 9Z-Heptadecenoic Acid + 0.0001 11Z-Docosenoic Acid + 0.0001 Heneicosanoic Acid + 0.0001 5Z,8Z,11Z-Eicosatrienoic Acid + 0.0001 Nonadecanoic Acid + 0.0001 5Z-Tetradecenoic Acid + 0.0001 Tricosanoic Acid + 0.0001 Tridecanoic Acid + 0.0001 17Z-Hexacosenoic Acid
